Ankrah2021 - Genome scale metabolic model of Drosophila gut microbe Acetobacter tropicalis (BioModels MODEL2002040004): Vitamin B9 (folate) biosynthesis
Organism: Acetobacter tropicalis
17 reactions and 16 genes.

- GTP + H2O -> 2-Amino-4-hydroxy-6-(erythro-1,2,3-trihydroxypropyl)dihydropteridine triphosphate + Formate + H+ in the cytoplasm. GTP cyclohydrolase I (EC 3.5.4.16), encoded by AtDm6_1507.
- 2-Amino-4-hydroxy-6-(erythro-1,2,3-trihydroxypropyl)dihydropteridine triphosphate + H2O -> Dihydroneopterin monophosphate + H+ + Diphosphate in the cytoplasm. Dihydroneopterin triphosphate pyrophosphatase (EC 3.6.1.67), encoded by AtDm6_0456 or AtDm6_0747 or AtDm6_1511.
- Dihydroneopterin monophosphate + H2O -> Dihydroneopterin + Phosphate in the cytoplasm. Dihydroneopterin monophosphate dephosphorylase (EC 3.6.1.-), encoded by AtDm6_3049 or AtDm6_2938.
- Dihydroneopterin <-> 6-hydroxymethyl dihydropterin + Glycolaldehyde in the cytoplasm. Dihydroneopterin aldolase (EC 4.1.2.25), encoded by AtDm6_1115.
- 4-Aminobenzoate + 6-hydroxymethyl dihydropterin -> Dihydropteroate + H2O in the cytoplasm. Dihydropteroate synthase (EC 2.5.1.15), encoded by AtDm6_3647.
- ATP + Dihydropteroate + L-Glutamate -> ADP + 7,8-Dihydrofolate + H+ + Phosphate in the cytoplasm. Dihydrofolate synthase (EC 6.3.2.12), encoded by AtDm6_3658.
- 7,8-Dihydrofolate + H+ + NADPH <-> NADP+ + 5,6,7,8-Tetrahydrofolate in the cytoplasm. Dihydrofolate reductase (EC 1.5.1.3), encoded by AtDm6_1116.
- ATP + L-Glutamate + 5,6,7,8-Tetrahydrofolate <-> ADP + H+ + Phosphate + THF-L-glutamate in the cytoplasm. TetrahydrofolateL glutamate gamma ligase  ADP forming (EC 6.3.2.17), encoded by AtDm6_3658.
- 7,8-Dihydrofolate + NADP+ <-> Folate + H+ + NADPH in the cytoplasm. DHFOR2 (EC 1.5.1.3), encoded by AtDm6_1116.
- 6-hydroxymethyl dihydropterin + ATP -> 6-hydroxymethyl-dihydropterin pyrophosphate + AMP + H+ in the cytoplasm. 6-hydroxymethyl-dihydropterin pyrophosphokinase (EC 2.7.6.3), encoded by AtDm6_0697.
- 4-Aminobenzoate + 6-hydroxymethyl-dihydropterin pyrophosphate -> Dihydropteroate + Diphosphate in the cytoplasm. Dihydropteroate synthase (EC 2.5.1.15), encoded by AtDm6_3647.
- 2-Amino-4-hydroxy-6-(erythro-1,2,3-trihydroxypropyl)dihydropteridine triphosphate + H2O -> Acetaldehyde + 6-carboxy-5,6,7,8-tetrahydropterin + H+ + Inorganic triphosphate in the cytoplasm. 6-carboxy-5,6,7,8-tetrahydropterin synthase (EC 4.1.2.50), encoded by AtDm6_2957.
- chorismate + L-Glutamine -> 4-amino-4-deoxychorismate + L-Glutamate in the cytoplasm. 4-amino-4-deoxychorismate synthase (EC 2.6.1.85), encoded by AtDm6_3031 and AtDm6_2097.
- 4-amino-4-deoxychorismate -> 4-Aminobenzoate + H+ + Pyruvate in the cytoplasm. 4-aminobenzoate synthase (EC 4.1.3.38), encoded by AtDm6_2096.
- 10-Formyltetrahydrofolate + ATP + L-Glutamate -> 10-Formyltetrahydrofolyl L-glutamate + ADP + Phosphate in the cytoplasm. Folylpolyglutamate synthetase (10fthf) (EC 6.3.2.17), encoded by AtDm6_3658.
- 6,7-Dihydropteridine + 3 H+ + NADPH -> NADP+ + 5,6,7,8-tetrahydropteridine in the cytoplasm. Dihydropteridine reductase (EC 1.5.1.34), encoded by AtDm6_1470.
- 6,7-Dihydropteridine + 3 H+ + NADH -> NAD+ + 5,6,7,8-tetrahydropteridine in the cytoplasm. Dihydropteridine reductase (NADH) (EC 1.5.1.34), encoded by AtDm6_1470.